Relations of Homo sapiens PLS3-AS1 in Comparative Toxicogenomics Database, through Pathway Commons

PLS3-AS1 is affected by bisphenol A [PMID 31715268].